Source: MetaCyc pathway diagram

Processes:
1. NAD+ + thr => L-2-amino-3-oxobutanoate + NADH + H+
   catalysed by: Tdh (needs or is activated by Cd2+, Zn2+, Fe2+, Mn2+) (inhibited by Ag2+, 2,3-pentane-dione, Be2+, Hg2+, phenylglyoxal, diacetyl, 2-mercaptoethanol, 5,5'-dithio-bis-2-nitrobenzoate, Ni2+, p-mercuribenzoate, cyclohexane-1,2-dione, Cu2+); YiaY
2. L-2-amino-3-oxobutanoate + H+ => CO2 + aminoacetone
3. H2O + aminoacetone + O2 => hydrogen peroxide + ammonium + methylglyoxal
   catalysed by: TynA

The pathway described above is: L-threonine degradation III (to methylglyoxal)

Identifier: THRDLCTCAT-PWY
